Pdha2: innate immunity interactions
Curated in InnateDB. Organism: Mus musculus.

Irf8 interacts with Pdha2 (physical association; Pdha2 dna). chromatin immunoprecipitation array, macrophage, ascites, PMID 21731497